SH3PX1, SH3PX1 ortholog (H. sapiens) (Drosophila melanogaster)

Lipid-related gene in the LIPID MAPS Proteome Database (LMP009175). Gene ID 39136. UniProt Q9NCC3.

Synonyms: CG6757; Dmel\CG6757; DSH3PX; dSH3PX1; DSH3PX1; p63
Map Location: 67C5-67C5
Similarity: Belongs to the sorting nexin family.
GO function: phosphatidylinositol-3,4,5-trisphosphate binding (IEA); phosphatidylinositol binding (IBA)
GO process: autophagic vacuole assembly (IMP); cellular response to hypoxia (IMP); intracellular protein transport (IBA); mitotic nuclear division (IEA); phagosome-lysosome fusion involved in apoptotic cell clearance (IEA)
GO component: cytoplasmic membrane-bounded vesicle (IBA); endosome (IBA); phagocytic vesicle (IEA); plasma membrane (IDA)
Domains: Lst-4; Phox homologous domain; SH3_domain; Snx9_subfam; Sorting_nexin_WASP-bd-dom